Pathway: AMP biosynthesis via salvage pathway
Organism: Burkholderia thailandensis (strain ATCC 700388 / DSM 13276 / CCUG 48851 / CIP 106301 / E264)

Class: Purine metabolism

Sub-pathway: AMP from ADP
Step 1 of 1: Adenylate kinase, gene adk (BTH_I0739), UniProt Q2T0K4, EC 2.7.4.3
  AMP + ATP = 2 ADP [RHEA:12973]
  Location: Cytoplasm
  Evidence for the pathway: by sequence model

Sub-pathway: AMP from adenine
Step 1 of 1: Adenine phosphoribosyltransferase, gene apt (BTH_I0493), UniProt Q2T199, EC 2.4.2.7
  AMP + diphosphate = 5-phospho-alpha-D-ribose 1-diphosphate + adenine [RHEA:16609]
  Location: Cytoplasm
  Evidence for the pathway: by sequence model
